MNXR167563: reaction in the MetaNetX namespace

Reaction: a 1-acyl-sn-glycero-3-phosphate (MNXM728506) + L-serine (MNXM737787) = a 1-acyl-sn-glycero-3-phospho-L-serine (MNXM733045) + H2O (WATER)
Not balanced or not checked.

The same reaction in each source database:
- Rhea 38999: a 1-acyl-sn-glycero-3-phospho-L-serine + H2O = a 1-acyl-sn-glycero-3-phosphate + L-serine + H(+)
